Possible Homo sapiens genes, matched automatically to the figure's text: LTA4H, LTC4S, MGST2, LTB

Caption: In healthy individuals, 5-LO is mainly expressed in leukocytes (light blue box). The preferred substrate of 5-LO is ARA (in black). The enzyme also accepts a number of other lipids as substrates, including EPA (in blue) and DHA (in green) as well as certain monohydroxylated oxylipins such as HETEs (pathway not depicted here). The enzymes downstream of 5-LO are expressed either in the same cell or in a second cell type (transcellular biosynthesis). ARA arachidonic acid, DHA docosahexaenoic acid, EPA eicosapentaenoic acid, HDHA hydroxydocosahexaenoic acid, 5-HEDH 5-hydroxyeicosanoid dehydrogenase, HEPE hydroxyeicosapentaenoic acid, HETE hydroxyeicosatetraenoic acid, HpDHA hydroperoxydocosahexaenoic acid, HpETE hydroperoxydocosahexaenoic acid, HpEPE hydroperoxyeicosapentaenoic acid, LT leukotriene, LTA4H LTA4 hydrolase, LTC4S LTC4 synthase, LX lipoxin, LO lipoxygenase, MGST2 microsomal glutathione S-transferase 2, Mo-DC monocyte-derived dendritic cell, Rv Resolvin
Paper: The role of human 5-Lipoxygenase (5-LO) in carcinogenesis - a question of canonical and non-canonical functions. Astrid S. Kahnt, et al. Oncogene. 2024 Apr 4;43(18). PMC11065698, F1
Pathway figure: 5-LO-dependent oxylipin formation from ARA, EPA and DHA
